Hydrogen sulfide biosynthesis in Chloroflexus aurantiacus (strain ATCC 29366 / DSM 635 / J-10-fl)

Class: Sulfur metabolism

Sub-pathway: sulfite from sulfate
Step 1 of 3: Sulfate adenylyltransferase, gene sat (Caur_0690), UniProt A9WFJ2, EC 2.7.7.4
  sulfate + ATP + H(+) = adenosine 5'-phosphosulfate + diphosphate [RHEA:18133]
  Evidence for the pathway: by sequence model
